Possible Homo sapiens genes, matched automatically to the figure's text: SGK1, EP300, CREBBP, SMARCD1, SMARCC1, CP, NR3C1, SMARCC2, SMARCA4

Caption: SMARCD1 nearest-neighbor adjacency subnetwork with the glucocorticoid receptor response pathway. The orange arrow originating from cortisol to SMARCD1 indicates that cortisol is a controller of SMARCD1. The blue directed edge from SMARCD1 to SGK1 (glucocorticoid regulated kinase 1) demonstrates the known relationship between SMARCD1 expression and increased expression of SGK1. The gray dotted lines indicate that SMARCD1 co-complexes with the connected node proteins, including Nuclear Receptor Subfamily 3 Group C Member 1 (NR3C1), a glucocorticoid receptor
Paper: Expression of SMARCD1 interacts with age in association with asthma control on inhaled corticosteroid therapy. Michael J. McGeachie, et al. Respir Res. 2020;21:31. PMC6988322, F5
Pathway figure: SMARCD1 nearest-neighbor adjacency subnetwork with the glucocorticoid receptor response pathway
